TAK-875
Rattus norvegicus, Comparative Toxicogenomics Database, MeSH C557331

TAK-875 results in increased expression of mRNA:
- Abcc3, Akr7a3, Cyp3a23-3a1, Ephx1, Gsta2, Gstm1, Gstm2, Nqo1, SLCO1A2, UGT1A6, Ugt2b1 (PMID 28206647)

Effects on cell and tissue processes:
- TAK-875 affects glucose homeostasis, in Plasma (PMID 24900210)
- TAK-875 results in decreased mitochondrial electron transport, NADH to ubiquinone, in Mitochondria (PMID 28206647)
- TAK-875 results in decreased mitochondrial electron transport, succinate to ubiquinone, in Mitochondria (PMID 28206647)
- TAK-875 results in decreased NADH dehydrogenase (ubiquinone) activity, in Mitochondria (PMID 28206647)
- TAK-875 results in increased positive regulation of insulin secretion involved in cellular response to glucose stimulus, in Plasma (PMID 24900210)
- TAK-875 results in decreased succinate dehydrogenase (ubiquinone) activity, in Mitochondria (PMID 28206647)
